# 5-dehydro-4-deoxy-D-glucarate hydro-lyase (decarboxylating)
KEGG reaction R02279

## Equation
5-Dehydro-4-deoxy-D-glucarate <=> 2,5-Dioxopentanoate + H2O + CO2

## Compounds
- H2O (C00001, H2O)
- CO2 (C00011, CO2)
- 2,5-Dioxopentanoate (C00433, C5H6O4)
- 5-Dehydro-4-deoxy-D-glucarate (C00679, C6H8O7)

## Substrate-product pairs
- 2,5-Dioxopentanoate / 5-Dehydro-4-deoxy-D-glucarate (RC00678)

## Pathways
- Ascorbate and aldarate metabolism (map00053)
- Metabolic pathways (map01100)

## Enzymes
- 5-dehydro-4-deoxyglucarate dehydratase (EC 4.2.1.41)

## Orthologs
- 5-dehydro-4-deoxyglucarate dehydratase (kdgD, K01707)

## Cross-references
- RHEA: 24611
